Pathway: bacteriochlorophyll biosynthesis (light-independent)
Organism: Bradyrhizobium sp. (strain ORS 278)

Class: Porphyrin-containing compound metabolism

Member: Aerobic magnesium-protoporphyrin IX monomethyl ester [oxidative] cyclase, gene acsF (BRADO1649), UniProt A4YNQ1, EC 1.14.13.81
  Mg-protoporphyrin IX 13-monomethyl ester + 3 NADPH + 3 O2 + 2 H(+) = 3,8-divinyl protochlorophyllide a + 3 NADP(+) + 5 H2O [RHEA:33235]
  Cofactors: Fe cation
  Evidence for the pathway: by sequence model
Member: Light-independent protochlorophyllide reductase subunit B, gene bchB (BRADO1640), UniProt A4YNP2, EC 1.3.7.7
  chlorophyllide a + oxidized 2[4Fe-4S]-[ferredoxin] + 2 ADP + 2 phosphate = protochlorophyllide a + reduced 2[4Fe-4S]-[ferredoxin] + 2 ATP + 2 H2O [RHEA:28202]
  Cofactors: [4Fe-4S] cluster
  Evidence for the pathway: by sequence model
Member: Light-independent protochlorophyllide reductase iron-sulfur ATP-binding protein, gene bchL (BRADO1642), UniProt A4YNP4, EC 1.3.7.7
  chlorophyllide a + oxidized 2[4Fe-4S]-[ferredoxin] + 2 ADP + 2 phosphate = protochlorophyllide a + reduced 2[4Fe-4S]-[ferredoxin] + 2 ATP + 2 H2O [RHEA:28202]
  Cofactors: [4Fe-4S] cluster
  Function: Component of the dark-operative protochlorophyllide reductase (DPOR) that uses Mg-ATP and reduced ferredoxin to reduce ring D of protochlorophyllide (Pchlide) to form chlorophyllide a (Chlide). This reaction is light-independent. The L component serves as a unique electron donor to the NB-component of the complex, and binds Mg-ATP.
  Evidence for the pathway: by sequence model
Member: Light-independent protochlorophyllide reductase subunit N, gene bchN (BRADO1639), UniProt A4YNP1, EC 1.3.7.7
  chlorophyllide a + oxidized 2[4Fe-4S]-[ferredoxin] + 2 ADP + 2 phosphate = protochlorophyllide a + reduced 2[4Fe-4S]-[ferredoxin] + 2 ATP + 2 H2O [RHEA:28202]
  Cofactors: [4Fe-4S] cluster
  Evidence for the pathway: by sequence model
